Left side:
- lumichrome (inside): CHEBI:17781; formula C12H10N4O2, charge 0; SMILES Cc1cc2nc3[nH]c(=O)[nH]c(=O)c3nc2cc1C
- ATP [ATP(4−)]: CHEBI:30616; formula C10H12N5O13P3, charge -4; SMILES Nc1ncnc2c1ncn2[C@@H]1O[C@H](COP(=O)([O-])OP(=O)([O-])OP(=O)([O-])[O-])[C@@H](O)[C@H]1O
- H2O [water]: CHEBI:15377; formula H2O, charge 0; SMILES O
Right side:
- lumichrome (outside): CHEBI:17781; formula C12H10N4O2, charge 0; SMILES Cc1cc2nc3[nH]c(=O)[nH]c(=O)c3nc2cc1C
- ADP [ADP(3−)]: CHEBI:456216; formula C10H12N5O10P2, charge -3; SMILES Nc1ncnc2c1ncn2[C@@H]1O[C@H](COP(=O)([O-])OP(=O)([O-])[O-])[C@@H](O)[C@H]1O
- phosphate [hydrogenphosphate]: CHEBI:43474; formula HO4P, charge -2; SMILES O=P([O-])([O-])O
- H(+) [hydron]: CHEBI:15378; formula H, charge 1; SMILES [H+]
Reaction SMILES (left to right): CC1=C(C)C=C2/N=C3/C(=O)NC(=O)N/C3=N/C2=C1.NC1=NC=NC2=C1N=CN2[C@@H]1O[C@H](COP(=O)([O-])OP(=O)([O-])OP(=O)([O-])[O-])[C@@H](O)[C@H]1O.[H]O[H]>>CC1=C(C)C=C2/N=C3/C(=O)NC(=O)N/C3=N/C2=C1.NC1=NC=NC2=C1N=CN2[C@@H]1O[C@H](COP(=O)([O-])OP(=O)([O-])[O-])[C@@H](O)[C@H]1O.O=P([O-])([O-])O.[H+]
Status: approved, transport across a membrane, chemically balanced.

Enzymes curated in Swiss-Prot (6 proteins, 6 organisms):
- Homo sapiens (Human): ABCG2, Broad substrate specificity ATP-binding cassette transporter ABCG2 (Q9UNQ0; physiological direction left-to-right; experimental; PMID:39337371)
- Mus musculus (Mouse): Abcg2, Broad substrate specificity ATP-binding cassette transporter ABCG2 (Q7TMS5; physiological direction left-to-right; experimental; PMID:39337371)
- Bos taurus (Bovine): ABCG2, Broad substrate specificity ATP-binding cassette transporter ABCG2 (Q4GZT4; physiological direction left-to-right; by similarity)
- Macaca mulatta (Rhesus macaque): ABCG2, Broad substrate specificity ATP-binding cassette transporter ABCG2 (Q5MB13; physiological direction left-to-right; by similarity)
- Rattus norvegicus (Rat): Abcg2, Broad substrate specificity ATP-binding cassette transporter ABCG2 (Q80W57; physiological direction left-to-right; by similarity)
- Sus scrofa (Pig): ABCG2, Broad substrate specificity ATP-binding cassette transporter ABCG2 (Q8MIB3; physiological direction left-to-right; by similarity)

Literature: PMID:39337371

These participants make up RHEA:86403: lumichrome(in) + ATP + H2O = lumichrome(out) + ADP + phosphate + H(+)
